Pathway figure: Uremia Modulates Vasculoprotective KLF2 Expression (Graphical Abstract)
Paper: Expanded Hemodialysis ameliorates uremia-induced impairment of vasculoprotective KLF2 and concomitant proinflammatory priming of endothelial cells through an ERK/AP1/cFOS-dependent mechanism. Hongfan Zhao, et al. Front Immunol. 2023;14(9887):1209464. PMC10546407, F1
Automatic matches of the figure's words to Homo sapiens gene names (unchecked): KLF2, WASH6P, WASHC1, TCF23, HSP90B2P, USP1, USP2, USP3, USP4, USP5, USP6, USP7, USP8, USP10, USP11, USP12, USP13, USP14, USP15, USP16, USP18, USP19, USP20, USP21, USP22, USP24, USP25, USP26, USP27X, USP28, USP29, USP30, USP31, USP32, USP33, USP34, USP35, USP36, USP37, USP38, USP39, USP40, USP41P, USP42, USP43, USP44, USP45, USP46, USP47, USP48, USP49, USP50, USP51, PAN2, USP53, USP54, USP9X, USP9Y, USPL1, CYLD, USP17L1, USP17L2, IL6, TNF, ZMYM2, CXCL8, TNFRSF1A, EIF2AK3, FOS, FOSB, JUN, JUNB, JUND, FOSL1, FOSL2, SEMA6A, EPHB2, MAPK1, MAPK3, ENDOG

Caption: Uremia Modulates Vasculoprotective KLF2 Expression (Graphical Abstract). (A) Expanded Hemodialysis Therapy (HDx) MCO Study Design and KLF2 Homeostasis: Recently, particular attention has been placed into lowering chronic treatment-associated adverse cardiovascular diseases (CVD) and new optimized treatment concepts, such as “Expanded Hemodialysis Therapy” with improved molecular cut-off hemodialyzers (7, 9, 10). Within the PERCI-II study n=48 hemodialysis patients underwent crossover randomized multi-center comparison employing novel medium-cut-off (MCO; MCOI-Ci400, Gambro) dialyzers in comparison to standard of care high-flux (HF) hemodialyzers (PERCI-II-MCO; ClinicalTrials.gov: NCT02084381) (7, 17). These novel MCO dialyzers have an improved molecular size cut-off, which positively modulates systemic microinflammation and may thus be protective to lower uremia associated endothelial dysfunction and organ damage (7, 17). A key factor in regulating endothelial homeostasis and inflammation is Krüppel-like factor 2 (KLF2), which is the main focus of this mechanistic follow-up study to the PERCI-II clinical trial (7). (B) Elucidating molecular mechanisms of vasculoprotective KLF2 modulation by uremic serum: During the biomarker follow-up of the initial PERCI-II clinical trial KLF2 was identified as a potential target for mechanistic follow-up of the molecular signalling mechanisms underlying KLF2 impairment by uremia associated with the conventional HF dialysis regimen, but its improved KLF2 maintenance or restoration with the novel improved MCO dialyzer approach. For the mechanistic studies, to have sufficient amounts of standardized uremic serum available, we compared in detailed signalling pathway analysis and concomitant blocking experiments the response of microvascular endothelial cells (HMECs) to either healthy serum pools (HSP) or uremic serum pools (USP), as described in more detail in an earlier publication that identified TNF-signalling/triggering as a crucial mediator of USP activation in HMECs (7). In the current study, we first-of-all documented a strong impairment of KLF2 expression and concomitant pleiotropic upregulation of a panel of proinflammatory mediators in response to USP but not HSP, thereby triggering a vicious self-amplification loop to trigger the release of more inflammatory uremic toxins from HMECs (e.g. TNF-a, IL-6 etc). Signalling pathway analysis found that this was mediated by preferential engagement of map-kinase/extracellular signal-regulated kinase (MAPK/ERK) instead of protein kinase B (AKT) signalling by employing the respective molecular inhibitors (ERKB: PD-184352 and AKTB: MK-2206). Next, we found that this is mediated by modulation of activator protein 1 (AP-1) and early response element (c-FOS) transcription factor complex (AP-1/c-FOS) signalling (Employing AP1B: SR-11302) and its concomitant binding to the respective promoter region in endothelial KLF2 gene. Importantly, the introduction of a KLF2 overexpression plasmid could restore physiological KLF2 levels and downmodulate the detrimental vascular inflammation in a mechanistic rescue approach. These findings provide new avenues for molecular targets and treatment modalities to reduce chronic microinflammation in the context of hemodialysis.
